PDK-1
Homo sapiens, Phospho.ELM

Substrates and sites (19):
- SGK1 (serum/glucocorticoid regulated kinase 1): T256 ENIEHNSTTSTFCGTPEYLAP; S422 KEAAEAFLGFSYAPPTDSFL; PMID 10191262
- MAP3K5 (mitogen-activated protein kinase kinase kinase 5): T838 RLAGINPCTETFTGTLQYMAP; PMID 15755722
- PAK1 (p21 (RAC1) activated kinase 1): T423 QITPEQSKRSTMVGTPYWMAP; PMID 10995762
- AKT2 (AKT serine/threonine kinase 2): T309 EGISDGATMKTFCGTPEYLAP; PMID 9512493
- SGK2 (serum/glucocorticoid regulated kinase 2): T253 EGVEPEDTTSTFCGTPEYLAP; PMID 10548550
- SGK3 (serum/glucocorticoid regulated kinase family member 3): T320 EGIAISDTTTTFCGTPEYLAP; PMID 10548550
- MAP2K1 (mitogen-activated protein kinase kinase 1): S222 SGQLIDSMANSFVGTRSYMSP; PMID 15175348
- AKT3 (AKT serine/threonine kinase 3): T305 EGITDAATMKTFCGTPEYLAP; PMID 9512493
- PKN2 (protein kinase N2): T816 EGMGYGDRTSTFCGTPEFLAP; PMID 10753910
- AKT1 (AKT serine/threonine kinase 1): T308 EGIKDGATMKTFCGTPEYLAP; S473 SERRPHFPQFSYSASGTA; PMID 9868760, 15718470, 10226025
- RPS6KB1 (ribosomal protein S6 kinase B1): T252 ESIHDGTVTHTFCGTIEYMAP; T412 ESANQVFLGFTYVAPSVLESV; S427 SVLESVKEKFSFEPKIRSPRR; PMID 9445476, 15388791, 12183455, 9271440
- ITGB3 (integrin subunit beta 3): T777 TANNPLYKEATSTFTNITYRG; T779 NNPLYKEATSTFTNITYRGT; PMID 10896934
- PRKCZ (protein kinase C zeta): T410 EGLGPGDTTSTFCGTPNYIAP; PMID 9748166, 10075713
- PRKCD (protein kinase C delta): T507 ENIFGESRASTFCGTPDYIAP; PMID 9748166
- PDPK1 (3-phosphoinositide dependent protein kinase 1): S25 QSSVVLCSCPSPSMVRTQTES; S241 SPESKQARANSFVGTAQYVSP; S393 FGCMQVSSSSSSHSLSASDTG; S396 MQVSSSSSSHSLSASDTGLPQ; S410 SDTGLPQRSGSNIEQYIHDLD; T513 ELRPEAKNFKTFFVHTPNRTY; PMID 10455013, 16780920
- MAP2K2 (mitogen-activated protein kinase kinase 2): S226 SGQLIDSMANSFVGTRSYMAP; PMID 15175348
- RPS6KA1 (ribosomal protein S6 kinase A1): S221 EAIDHEKKAYSFCGTVEYMAP; PMID 10480933
- PRKCE (protein kinase C epsilon): T566 EGILNGVTTTTFCGTPDYIAP; PMID 11964154
- PKN1 (protein kinase N1): T774 EGMGYGDRTSTFCGTPEFLAP; PMID 10792047
